Possible Homo sapiens genes, matched automatically to the figure's text: BAMBI, SOST, SKP1

Caption: (A) The insulin-signal pathway with DEGs highlighted. (B) Gene network obtained by graphite package. (C) Sub Gene network corresponding to the MST for Minimal-spanning tree for ns = 4. (D) Sub Gene network corresponding to the MST for Minimal-spanning tree for ns = 2. Red indicates an up-regulated gene and blue indicates a down-regulated gene. Reprinted from http://www.kegg.jp/kegg/kegg1.html under a CC BY license, with permission from Miwako Karikomi, original copyright 2013.
Paper: Subpathway Analysis based on Signaling-Pathway Impact Analysis of Signaling Pathway. Xianbin Li, et al. PLoS One. 2015;10(7):e0132813. PMC4514860, F2
Pathway figure: Subpathway Analysis based on Signaling-Pathway Impact Analysis of Signaling Pathway
